MAGOH (mago-nashi homolog, proliferation-associated (Drosophila))
Signalling relations curated in SPIKE. Organism: Homo sapiens.

Member of: Magoh-Y14 complex (complex)
Interacts with: CSH1 (Y2H) [PMID 17145710]; CNBP (Y2H) [PMID 17145710, 17353931]; RBM8A (Y2H) [PMID 10662555, 17145710]; CASC3 (Y2H) [PMID 14973490, 17145710]; EIF4A3 (Y2H) [PMID 14730019, 17145710]; EIF6 (Y2H) [PMID 17145710, 17353931]; PINX1 (IP) [PMID 17353931]; RNPS1 (Y2H) [PMID 17145710]; UBE2E3 (Y2H) [PMID 19549727]; NXF1 (IP) [PMID 16713569]; YWHAQ (Y2H) [PMID 15324660, 17145710, 17353931]; NME2 (Y2H) [PMID 17145710, 17353931]; YWHAG (Y2H) [PMID 17145710]